lycopene epsilon-cyclase
Rhea reaction RHEA:53124

Enzyme classification: EC 5.5.1.18, lycopene epsilon-cyclase
Equation: all-trans-lycopene = delta-carotene
Left side:
- all-trans-lycopene [lycopene]: CHEBI:15948; formula C40H56, charge 0; SMILES CC(C)=CCC/C(C)=C/C=C/C(C)=C/C=C/C(C)=C/C=C/C=C(C)/C=C/C=C(C)/C=C/C=C(\C)CCC=C(C)C
Right side:
- delta-carotene [δ-carotene]: CHEBI:27705; formula C40H56, charge 0; SMILES CC(C)=CCC/C(C)=C/C=C/C(C)=C/C=C/C(C)=C/C=C/C=C(C)/C=C/C=C(C)/C=C/C1C(C)=CCCC1(C)C
Reaction SMILES (left to right): CC(C)=CCC/C(C)=C/C=C/C(C)=C/C=C/C(C)=C/C=C/C=C(C)/C=C/C=C(C)/C=C/C=C(\C)CCC=C(C)C>>CC(C)=CCC/C(C)=C/C=C/C(C)=C/C=C/C(C)=C/C=C/C=C(C)/C=C/C=C(C)/C=C/C1C(C)=CCCC1(C)C
Status: approved, chemically balanced.
Cross-references: MetaCyc RXN1F-147; KEGG R06963
Specific form of: a carotenoid psi-end derivative = a carotenoid epsilon-end derivative (RHEA:55616)

Literature: PMID:11226339, PMID:12712234
